KEAP1-NRF2 by P62 non-canonical pathway
NRF2 signaling cascade in amyotrophic lateral sclerosis: bridging the gap between promise and reality. Pauline Tarot, et al. Neural Regen Res. 2024 May;19(5):NA. PMC10749620, F4

Regulation of KEAP1-NRF2 by P62 non-canonical pathway.Oxidative stress is one of the signals able to activate P62 phosphorylation. As a consequence, P62 will bind KEAP1 leading to the inhibition of KEAP1-NRF2 dimer and the degradation of KEAP1 by autophagy. Then, NRF2 translocates into the nucleus and enhances the expression of antioxidative genes. Created with BioRender.com. ARE: Antioxidant response element; Cys: cystein; KEAP1: Kelch-like ECH-associated protein 1; Maf: musculo aponeurotic fibrosarcoma proteins; NRF2: nuclear factor erythroid related factor 2; ROS: reactive oxygen species; P: phosphorylation; p62: p62/sequestosome-1; S349: serine 349; Ub: ubiquitin.

Automatic matches of the figure's words to Homo sapiens gene names (unchecked): RBX1, CUL3, KEAP1
